MNXR185148: reaction in the MetaNetX namespace

Reaction: (4E)-4-(1H-Imidazol-5-ylmethylidene)-9-(2-methylbut-3-en-2-yl)-2,5,16-triazatetracyclo[7.7.0.02,7.010,15]hexadeca-10,12,14-triene-3,6-dione + 2 Reduced flavin + 2 O2 = glandicoline A + 2 Flavin + 3 H2O
Not balanced or not checked.
Compounds:
- (4E)-4-(1H-Imidazol-5-ylmethylidene)-9-(2-methylbut-3-en-2-yl)-2,5,16-triazatetracyclo[7.7.0.02,7.010,15]hexadeca-10,12,14-triene-3,6-dione (MNXM1100969; chebi:182411), C22H23N5O2, charge 0, SMILES C=CC(C)(C)C12CC3C(=O)N/C(=C/C4=CN=CN4)C(=O)N3C1NC1=C2C=CC=C1
- Reduced flavin (MNXM728242; seedM:cpd21035), C12H11N4O2*, charge 0, SMILES [*]N1C2=CC(C)=C(C)C=C2NC2C(=O)NC(=O)N=C21
- O2 (MNXM735438; chebi:15379), O2, charge 0, SMILES O=O
- glandicoline A (MNXM1363673; seedM:cpd32899), C22H21N5O3, charge 0, SMILES C=CC(C)(C)C12CC(=O)C(=O)N3/C(=C/C4=CNC=N4)C(=O)NC31NC1=CC=CC=C12
- Flavin (MNXM729101; seedM:cpd11630), C12H9N4O2*, charge 0, SMILES [*]N1C2=CC(C)=C(C)C=C2N=C2C(=O)NC(=O)N=C21
- H2O (WATER; mnx:WATER), H2O, charge 0, SMILES [H]O[H]

The same reaction in each source database:
- ModelSEED rxn43431: 2 O2 + 2 Reduced flavin + roquefortine C = 3 H2O + 2 H+ + 2 Flavin + glandicoline A
